Pathway figure: Exosome-mediated coordination of MHC-I and MHC-II antigen presentation and cross-priming: from donor DCs to exosome-deficient DCs
Paper: Exosomal nanocarriers of immune fate: molecular insights into cancer immunity, pathogen defense, and emerging immunotherapies. Kamoru A Adedokun, et al. Clin Exp Immunol. 2026;220(1). PMC12961962, F3
Possible Homo sapiens genes, matched automatically to the figure's text: TLR4, CD4, APC

Caption: Exosome-mediated coordination of MHC-I and MHC-II antigen presentation and cross-priming: from donor DCs to exosome-deficient DCs. TME: tumor microenvironment; ITME: infected tissue microenvironment; PIM: pathogen-infected microenvironment. EV: extracellular vesicle; pMHC: peptide–MHC complex; DC: dendritic cell; DAMPs: danger-associated molecular patterns; PAMPs: pathogen-associated molecular patterns. 1. Antigen uptake by antigen-presenting cells (APCs): Upon prior stimulation by damage-associated molecular patterns (DAMPs) or pathogen-associated molecular patterns (PAMPs) (e.g. TLR ligands or tumor debris), exosome-donor dendritic cells become primed and activated. These DCs then engulf antigens via phagocytosis, receptor-mediated endocytosis, or macropinocytosis, often sourcing antigens from tumor cells, infected cells, or apoptotic bodies. 2. Endosomal routing and cytosolic transfer: Internalized antigens are routed into early endosomes, where they may follow different processing routes. For MHC-I cross-presentation, antigens are transferred into the cytosol, degraded by the proteasome, and re-routed to the ER or recycling endosomes. For MHC-II presentation, antigens remain within acidic endo-lysosomal compartments for enzymatic processing. 3. Peptide–MHC association: In the MHC-I pathway, short peptides generated by the proteasome are transported via TAP into the ER and loaded onto MHC-I molecules. In the MHC-II pathway, peptides generated in MIIC compartments bind to MHC-II after degradation of the invariant chain (Ii). 4a. Surface expression of MHC-peptide complexes: loaded MHC-I and MHC-II molecules are transported to the DC plasma membrane for antigen display to T cells. 4b. Cargo buildup of MHCs and internalization into exosome precursors: In parallel with surface expression, both MHC-I and MHC-II molecules, along with other cargoes such as miRNAs, cytokines (e.g. IL-6 and IFN-β), immunoregulatory molecules (e.g. CD86 and PD-L1), and nucleic acids (e.g. dsDNA), are selectively incorporated into ILVs within multivesicular endosomes (MVEs) via ESCRT-dependent or ceramide-mediated pathways. 5. Release of exosomes by migratory DCs: Upon maturation, migratory donor DCs traffic to lymphoid tissues, where MVEs fuse with the plasma membrane, releasing exosomes enriched with immunogenic and regulatory molecules, including MHC–peptide complexes. 6. Synaptic transfer of exosomes to exosome-deficient DCs (eDCs): In the lymph node microenvironment, donor DC-derived exosomes are transferred across immunological synapses to bystander eDCs. This horizontal transfer enables eDCs to acquire functional MHC-I and MHC-II–peptide complexes, bypassing the need for antigen uptake. 7. T cell cross-priming involving CD8+ and CD4+ T cells: CD8+ T cells are activated through MHC-I-peptide presentation, acquiring cytotoxic function against infected or malignant targets. CD4+ T cells are primed via MHC-II–peptide complexes, providing essential help for cytotoxic T-cell memory formation and B-cell activation. This inter-DC exosome transfer enables efficient cross-priming of both arms of the adaptive immune system, even when antigen presentation is compartmentalized or limited to a subset of DCs. Created in BioRender. Adedokun, K. (2025) https://BioRender.com/kplhpvj
